MNXR203375: D-threo-aldose 1-dehydrogenase

Reaction: L-galactose + NAD(+) = NADH + L-galactono-1,5-lactone + H(+)
Mass and charge balanced.
Compounds:
- L-galactose (MNXM1092989; chebi:37619), C6H12O6, charge 0, SMILES OC[C@@H]1OC(O)[C@@H](O)[C@H](O)[C@@H]1O
- NAD(+) (MNXM8; chebi:57540), C21H26N7O14P2, charge -1, SMILES NC(=O)C1=CC=C[N+]([C@@H]2O[C@H](COP(=O)([O-])OP(=O)([O-])OC[C@H]3O[C@@H](N4C=NC5=C4N=CN=C5N)[C@H](O)[C@@H]3O)[C@@H](O)[C@H]2O)=C1
- NADH (MNXM10; chebi:57945), C21H27N7O14P2, charge -2, SMILES NC(=O)C1=CN([C@@H]2O[C@H](COP(=O)([O-])OP(=O)([O-])OC[C@H]3O[C@@H](N4C=NC5=C4N=CN=C5N)[C@H](O)[C@@H]3O)[C@@H](O)[C@H]2O)C=CC1
- L-galactono-1,5-lactone (MNXM147496; chebi:182410), C6H10O6, charge 0, SMILES O=C1O[C@@H](CO)[C@@H](O)[C@@H](O)[C@@H]1O
- H(+) (MNXM1; mnx:PROTON), H, charge 1, SMILES [H+]
EC numbers: 1.1.1.122 (D-threo-aldose 1-dehydrogenase)

The same reaction in each source database:
- Rhea 81523: L-galactose + NAD(+) = L-galactono-1,5-lactone + NADH + H(+)
